Ethametsulfuron methyl: biotransformation pathway (enviPath, EAWAG-SOIL)

The aerobic route of degradation of ethametsulfuron methyl was studied in two studies (Pils 2010, subsequently revised as Barefoot 2012, and McCorquodale 2011) in six soils using appropriate radiolabelling positions of the parent substance. It is noted from the aqueous hydrolysis study that rate of hydrolysis is dependent on pH, with faster degradation being exhibited at acid pH than at neutral or alkaline pH (DT50 at 50?C and pH 4, 7 and 9 being 0.4 days, 9.7 days and 14.4 days respectively). With this in mind, it is surprising that the pH range of the soils in which aerobic degradation was studied only spanned a range of pH 6.4 - 7.6 (CaCl2). In the view of the rapporteur, the range should have been wider, in particular encompassing more acidic soils. Omitting soils in which ethametsulfuron methyl may degrade more quickly may disregard the potential that metabolites may have been formed in greater amounts. The Applicant has submitted a case based on degradation seen in the laboratory and in the field. This will be discussed later in the section dealing with the field studies. Ultimately, ethametsulfuron methyl formed moderate levels of unextracted residues at study end (approx. 10-23% AR at 120 DAT) with little difference in the levels between the two radiolabels. Conversely, there were significant differences between the levels of 14CO2 formed, with phenyl labelling position demonstrating CO2 between 24 - 52% AR at 120 DAT, but the triazine labelling position demonstrating only 1 - 12.5% AR as CO2 at 120 DAT. Within the confines of the pH range of the soils used, there appeared to be no trend for any differences in mineralisation or unextracted residues which may be linked to soil pH. [...] The following description is based on the results of the original version of the study and may be unreliable. Three major metabolites were formed which retained the majority of the parent molecule structure, losing only a single methyl or ethyl group. These metabolites were IN-A8768 (5 - 31.5% AR), IN-N7468 (4- 24% AR) and IN-N7469 ( < LOQ 20.1% AR). Generally, occurrence of these three metabolites was IN-A8768, then IN-N7468 and then INN7469. In a single soil there was a suggestion that formation of IN-N7468 and IN-N7469 may be competitive, although the evidence for this is not particularly strong. All three of these metabolites are closely related, but the structures suggest that there is no direct degradation pathway between any of these three metabolites. Two further minor metabolites retaining the majority of the parent molecule structure were also identified in a second study on one single soil. These metabolites were INRXR81 and IN-RYM15. IN-RXR81 had been seen at levels approaching 10% AR in a single soil in the originally conducted route of degradation, but had not been specifically identified, having been named “Unknown A”. The further study confirmed identity, and as it was increasing up to 4% AR at the end of the study confirms to need to include IN-RXR81 in the groundwater assessment. The chromatographic properties of IN-RYM15 suggested that this metabolite had also been found in the original route of degradation study but at levels that would not trigger a groundwater assessment, hence the metabolite had not been specifically identified. The highest level of 5.8% AR at the end of the further study indicates that IN-RYM15 must also be included in the groundwater assessment. Following these relatively small transformations, more extensive degradation occurs the main structure is cleaved at the sulfonylurea bridge giving rise to three metabolites possessing the phenyl ring and four metabolites possessing the triazine ring. However, it is also possible that parent ethametsulfuron undergoes hydrolytic cleavage of the sulfonylurea bridge without any of the relatively minor transformations occurring first. The Applicant argues that a combination of hydrolytic and biological degradation occurs in practice. The phenyl-ring metabolites are IN-D5803 ( < LOQ 8% AR), IN-D5119 (3-12% AR) and IN-00581. IN-00581 was not specifically identified in the initial aerobic route of degradation study, but was identified within the 30 day aerobic phase of the aerobic/anaerobic soil degradation study at up to 4.5% AR and seen as a minor metabolite in the further aerobic route of degradation study. The RMS notes that IN-00581 is a common metabolite of other sulfonylurea herbicides (e.g. metsulfuron methyl and tribenuron methyl), and has the IUPAC name of 1,1-dioxo-1,2-benzothiazol-3-one, commonly called saccharin, a commercially available artificial sweetener. The triazine-ring metabolites are IN-B9161 (14-59% AR), IN-D7556 (8-26% AR), IN-A9795 (2-12% AR) and IN-R7558 (5-10% AR at end of study in a single soil). In total, based on the results of the unreliable Pils 2010/Barefoot 2012 study and reliable McCorquodale 2011 study, 12 metabolites found in these studies are considered to trigger a groundwater assessment according to the criteria in the relevance of metabolites in groundwater guidance document (Sanco/221/2000 rev.10, 25 February 2003). These are: (greater than) 10% AR: IN-D5119, IN-A8768, IN-N7468, IN-B9161, IN-D7556, IN-A9795, IN-N7469; 5-10% AR at two or more consecutive time points: IN-D5803, IN-RXR81, IN-RYM15; Increasing at study end: IN-00581, IN-R7558.